Caption: Size indicates the enrichment score of the gene set representing each pathway. Colour indicates the up/down direction of regulation: Red, up; blue, down. Brightness indicates uni-directionality of regulation. The ‘Self’ cluster on bottom-left includes pathways not mapped to other pathways since their intersections scores were below a threshold.
Paper: Differential RNA-seq, Multi-Network Analysis and Metabolic Regulation Analysis of Kluyveromyces marxianus Reveals a Compartmentalised Response to Xylose. Du Toit W. P. Schabort, et al. PLoS One. 2016;11(6):e0156242. PMC4912071, Fig 6
Pathway figure: Differential RNA-seq, Multi-Network Analysis and Metabolic Regulation Analysis of Kluyveromyces marxianus Reveals a Compartmentalised Response to Xylose
